a 15-methyl-3-oxohexadecanoyl-[acp] (cpd48429) in ModelSEED biochemistry

formula C31H56N3O10PR2S, charge 0; SMILES *[NH2+][C@@H](COP(=O)([O-])OCC(C)(C)[C@@H](O)C(=O)NCCC(=O)NCCSC(=O)CC(=O)CCCCCCCCCCCC(C)C)C(*)=O

Synonyms: a 15-methyl-3-oxohexadecanoyl-[acyl-carrier-protein]; a 15-methyl-3-oxopalmitoyl-[acp]

MetaCyc 15-Methyl-3-Oxohexadecanoyl-ACPs

Formed in:
- NADP + a (3R)-3-hydroxy-15-methylhexadecanoyl-[acp] <=> NADPH + H+ + a 15-methyl-3-oxohexadecanoyl-[acp] (rxn57396)
- Malonyl-acyl-carrierprotein- + a 13-methyltetradecanoyl-[acp] <=> CO2 + ACP + a 15-methyl-3-oxohexadecanoyl-[acp] (rxn58018)